mel-4 (WB:WBGene00003190)
GO-CAM causal activity model. Organism: Caenorhabditis elegans.

Annotated activities:
- WBGene00003190 acts causally upstream of or within embryo development ending in birth or egg hatching [mutant phenotype: PMID 3224814]